Organism: Homo sapiens
Location: Secreted; extracellular space; extracellular matrix
General function: Involved in calcium ion binding
Specific function: Involved in the cornified cell envelope formation. Multifunctional epidermal matrix protein. Reversibly binds calcium
Domains: S_100 (PF01023)

## Associated metabolites
Calcium

## Gene Ontology
Function: cation binding; ion binding; metal ion binding; binding; calcium ion binding

## References
PMID 16710414, PMID 17525332, PMID 15854042

Protein: Repetin (gene RPTN, UniProt Q6XPR3, HMDBP07973, locus 1q21.3)